Pathway figure: Proposed cytorhodin biosynthetic pathway
Paper: CytA, a reductase in the cytorhodin biosynthesis pathway, inactivates anthracycline drugs in Streptomyces. Chun Gui, et al. Commun Biol. 2019;2:454. PMC6897945, Fig. 4
